RS194B
Macaca mulatta, Comparative Toxicogenomics Database, MeSH C572498

Interactions in context:
- [RS194B co-treated with Atropine] affects the reaction [Sarin results in decreased activity of ACHE protein] (PMID 28693885)
- RS194B inhibits the reaction [ethylparaoxon results in decreased activity of ACHE protein] (PMID 28693885)
- RS194B inhibits the reaction [Sarin analog results in decreased activity of ACHE protein] (PMID 28693885)
- [RS194B co-treated with Atropine] affects the reaction [Sarin results in decreased activity of BCHE protein] (PMID 28693885)
- RS194B inhibits the reaction [ethylparaoxon results in decreased activity of BCHE protein] (PMID 28693885)
- RS194B inhibits the reaction [Sarin analog results in decreased activity of BCHE protein] (PMID 28693885)
